2-(4-(4-hydroxy-3-isopropyl-5-((4-nitrophenyl)ethynyl)benzyl)-3,5-dimethylphenoxy)acetic acid
Acanthurus triostegus, Comparative Toxicogenomics Database, MeSH C000611322

Effects on cell and tissue processes:
- 2-(4-(4-hydroxy-3-isopropyl-5-((4-nitrophenyl)ethynyl)benzyl)-3,5-dimethylphenoxy)acetic acid results in decreased larval feeding behavior (PMID 29083300)
